RHEA:84391: (7Z,10Z,13Z,16Z)-3-oxodocosatetraenoyl-CoA + CoA = (5Z,8Z,11Z,14Z)-eicosatetraenoyl-CoA + acetyl-CoA

Left side:
- (7Z,10Z,13Z,16Z)-3-oxodocosatetraenoyl-CoA [(7Z,10Z,13Z,16Z)-3-oxodocosatetraenoyl-CoA(4−)]: CHEBI:73852; formula C43H64N7O18P3S, charge -4; SMILES CCCCC/C=C\C/C=C\C/C=C\C/C=C\CCCC(=O)CC(=O)SCCNC(=O)CCNC(=O)[C@H](O)C(C)(C)COP(=O)([O-])OP(=O)([O-])OC[C@H]1O[C@@H](n2cnc3c(N)ncnc32)[C@H](O)[C@@H]1OP(=O)([O-])[O-]
- CoA [coenzyme A(4−)]: CHEBI:57287; formula C21H32N7O16P3S, charge -4; SMILES CC(C)(COP(=O)([O-])OP(=O)([O-])OC[C@H]1O[C@@H](n2cnc3c(N)ncnc32)[C@H](O)[C@@H]1OP(=O)([O-])[O-])[C@@H](O)C(=O)NCCC(=O)NCCS
Right side:
- (5Z,8Z,11Z,14Z)-eicosatetraenoyl-CoA [arachidonoyl-CoA(4−)]: CHEBI:57368; formula C41H62N7O17P3S, charge -4; SMILES CCCCC/C=C\C/C=C\C/C=C\C/C=C\CCCC(=O)SCCNC(=O)CCNC(=O)[C@H](O)C(C)(C)COP(=O)([O-])OP(=O)([O-])OC[C@H]1O[C@@H](n2cnc3c(N)ncnc32)[C@H](O)[C@@H]1OP(=O)([O-])[O-]
- acetyl-CoA [acetyl-CoA(4−)]: CHEBI:57288; formula C23H34N7O17P3S, charge -4; SMILES CC(=O)SCCNC(=O)CCNC(=O)[C@H](O)C(C)(C)COP(=O)([O-])OP(=O)([O-])OC[C@H]1O[C@@H](n2cnc3c(N)ncnc32)[C@H](O)[C@@H]1OP(=O)([O-])[O-]
Reaction SMILES (left to right): CCCCC/C=C\C/C=C\C/C=C\C/C=C\CCCC(=O)CC(=O)SCCNC(=O)CCNC(=O)[C@H](O)C(C)(C)COP(=O)([O-])OP(=O)([O-])OC[C@H]1O[C@@H](N2C=NC3=C2N=CN=C3N)[C@H](O)[C@@H]1OP(=O)([O-])[O-].CC(C)(COP(=O)([O-])OP(=O)([O-])OC[C@H]1O[C@@H](N2C=NC3=C2N=CN=C3N)[C@H](O)[C@@H]1OP(=O)([O-])[O-])[C@@H](O)C(=O)NCCC(=O)NCCS>>CCCCC/C=C\C/C=C\C/C=C\C/C=C\CCCC(=O)SCCNC(=O)CCNC(=O)[C@H](O)C(C)(C)COP(=O)([O-])OP(=O)([O-])OC[C@H]1O[C@@H](N2C=NC3=C2N=CN=C3N)[C@H](O)[C@@H]1OP(=O)([O-])[O-].CC(=O)SCCNC(=O)CCNC(=O)[C@H](O)C(C)(C)COP(=O)([O-])OP(=O)([O-])OC[C@H]1O[C@@H](N2C=NC3=C2N=CN=C3N)[C@H](O)[C@@H]1OP(=O)([O-])[O-]
Status: preliminary, chemically balanced.
Comment: Inferred from experimental evidence in parent RHEA:78899.
Specific form of: a long-chain fatty acyl-CoA + acetyl-CoA = a long-chain 3-oxo-fatty acyl-CoA + CoA (RHEA:78899)

Enzymes curated in Swiss-Prot (5 proteins, 3 organisms):
- Homo sapiens (Human): ACAA1, 3-ketoacyl-CoA thiolase, peroxisomal (P09110; physiological direction left-to-right; curator inference; PMID:2882519)
- Mus musculus (Mouse): Acaa1b, 3-ketoacyl-CoA thiolase B, peroxisomal (Q8VCH0; physiological direction left-to-right; by similarity); Acaa1a, 3-ketoacyl-CoA thiolase A, peroxisomal (Q921H8; physiological direction left-to-right; by similarity)
- Rattus norvegicus (Rat): Acaa1b, 3-ketoacyl-CoA thiolase B, peroxisomal (P07871; physiological direction left-to-right; by similarity); Acaa1a, 3-ketoacyl-CoA thiolase A, peroxisomal (P21775; physiological direction left-to-right; by similarity)

Literature: PMID:35951481
